Pectin degradation in Parthenium hysterophorus (Santa Maria feverfew)

Class: Glycan metabolism

Sub-pathway: 2-dehydro-3-deoxy-D-gluconate from pectin
Step 1 of 5: Pectinesterase, UniProt C0HMB4, EC 3.1.1.11
  [(1->4)-alpha-D-galacturonosyl methyl ester](n) + n H2O = [(1->4)-alpha-D-galacturonosyl](n) + n methanol + n H(+) [RHEA:22380]
  Location: Secreted
  Function: Catalyzes the demethylesterification of homogalacturonan components of pectin.
  Evidence for the pathway: by similarity
